MNXR177833: cis,cis-delta21,39-C58:2-[acp] reductase

Reaction: a cis,cis-delta21,39-C58:2-[acp] (MNXM11043) = a cis-delta21-39-hydroxy-40-methyl-C59:1-[acp] (MNXM8436)
Not balanced or not checked.
Compounds:
- a cis,cis-delta21,39-C58:2-[acp] (MNXM11043; metacycM:cis-cis-D21-39-C58-2-ACPs), C72H135N3O9PS*2, charge -1, SMILES [*]N[C@@H](COP(=O)([O-])OCC(C)(C)[C@@H](O)C(=O)NCCC(=O)NCCSC(=O)CCCCCCCCCCCCCCCCCCC/C=C\CCCCCCCCCCCCCCCC/C=C\CCCCCCCCCCCCCCCCCC)C([*])=O
- a cis-delta21-39-hydroxy-40-methyl-C59:1-[acp] (MNXM8436; metacycM:cis-D21-39-OH-40-Me-C59-1-ACPs), C73H139N3O10PS*2, charge -1, SMILES [*]N[C@@H](COP(=O)([O-])OCC(C)(C)[C@@H](O)C(=O)NCCC(=O)NCCSC(=O)CCCCCCCCCCCCCCCCCCC/C=C\CCCCCCCCCCCCCCCCC(O)C(C)CCCCCCCCCCCCCCCCCC)C([*])=O
EC numbers: 2.1.1.-

The same reaction in each source database:
- ModelSEED rxn26633 (cis,cis-delta21,39-C58:2-[acp] reductase; RXN1G-3613.c): a cis,cis-delta21,39-C58:2-[acp] = a cis-delta21-39-hydroxy-40-methyl-C59:1-[acp]
